sap30l (ZFIN:ZDB-GENE-030131-5287)
GO-CAM causal activity model. Organism: Danio rerio.

Annotated activities:
- sap30l acts causally upstream of or within heart looping [mutant phenotype: PMID 22821512]